Regulon: LeuO regulon
Species: Escherichia coli K-12 MG1655
Database: RegulonDB 14.5
Description: LeuO is a dual transcriptional regulator that regulates genes involved in leucine biosynthesis , genes involved in the utilization of certain β-glucosides and genes encoding LuxR-type transcription factors. It is also involved in the bacterial stringent response . LeuO is one of the transcription factors that counteracts H-NS-mediated repression of specific loci. Overproduction of LeuO causes the phenotype Bgl+, since LeuO can unsilence the bglGFB operon, which is silenced (phenotypically Bgl ) under laboratory conditions LeuO is part of the RpoS/H-NS/Hfq/LeuO/DsrA RNA regulatory cascade that controls the bglGFH operon and translation of rpoS, particularly at low temperatures . LeuO belongs to the LysR transcriptional regulator family and contains a helix-turn-helix DNA-binding domain. No LeuO consensus binding sequence is known . LeuO activates transcription of the divergent leuLABCD operon . An in vivo genetic selection (SELEX) and phenotype microarray analysis revealed several multidrug resistance genes as targets for LeuO, including acrEF, ygcLKJIH-ygbTF, and mdtNOP (sdsRQP).
Encoded by: leuO
Also called: LeuO
Active forms: LeuO, DNA-binding transcriptional dual activator LeuO-(2S)-2-isopropylmalate
Effectors that activate it: (2S)-2-isopropylmalate
Effectors bound in the interactions listed: (2S)-2-isopropylmalate
Regulator type: transcription factor
Targets: 18 genes (11 activated, 6 repressed, 1 both)
Site symmetry: inverted-repeat
Sequences: binding site in capitals, flanks in lower case

Regulated transcription units and genes:
- dsrA (promoter dsrAp, sigma70): dsrA, small regulatory RNA DsrA
    repressor; weak evidence (gene expression analysis). PMID 11395466
- casABCDE12 (promoter casAp, sigma70): casA, type I-E CRISPR system Cascade subunit CasA; casB, type I-E CRISPR system Cascade subunit CasB; casC, type I-E CRISPR system Cascade subunit CasC; casD, type I-E CRISPR system Cascade subunit CasD; casE, pre-CRISPR RNA endonuclease; cas1, multifunctional nuclease Cas1; cas2, CRISPR-associated endoribonuclease Cas2
    activator, site ataggttaatTGTATTAAACCAATGAATATAtttttgcagt at 47.0 from the transcription start; strong evidence (binding of purified proteins; inferred by curator; gene expression analysis). PMID 20659289, 23392250
    activator, site tatgagatttTATATTCACAGTATGAATATTttatgtaata at -110.0 from the transcription start; confirmed evidence (binding of purified proteins; high-throughput genomic selex-chip evidence; automated inference based on similarity to consensus sequences; inferred by curator; gene expression analysis; high-throughput expression microarray evidence). PMID 20659289, 22295907, 23392250, 21883529, 31184713
    activator, site tttatgtaatAAAATTCATGGTAATTATTATaactaaaagt at -80.0 from the transcription start; strong evidence (binding of purified proteins; inferred by curator; gene expression analysis). PMID 20659289, 23392250
    activator, site acaattcaacACATCTTAATATATGTATAGGttaattgtat at 21.0 from the transcription start; strong evidence (binding of purified proteins; inferred by curator; gene expression analysis). PMID 20659289, 23392250
- leuO (promoter leuOp2): leuO, DNA-binding transcriptional dual regulator LeuO
    activator, site tagatgattgAGTATTCGCGGTAGTTATGATtagattgttt at -172.0 from the transcription start; strong evidence (binding of purified proteins; gene expression analysis). PMID 15582999, 22295907
    repressor, site tagatgattgAGTATTCGCGGTAGTTATGATtagattgttt at -172.0 from the transcription start; strong evidence (binding of purified proteins; gene expression analysis). PMID 15582999, 22295907
    activator, site ataagcacatTTAATCCATTTTGTAGATGATtgagtattcg at -195.0 from the transcription start; strong evidence (binding of purified proteins; inferred by curator; gene expression analysis). PMID 22295907
    repressor, site ataagcacatTTAATCCATTTTGTAGATGATtgagtattcg at -195.0 from the transcription start; strong evidence (binding of purified proteins; inferred by curator; gene expression analysis). PMID 22295907
    activator, site atattattgaTCAATTAATGTTAAGAATTAAtgcattaaat at -254.0 from the transcription start; strong evidence (binding of purified proteins; inferred by curator; gene expression analysis). PMID 22295907
    repressor, site atattattgaTCAATTAATGTTAAGAATTAAtgcattaaat at -254.0 from the transcription start; strong evidence (binding of purified proteins; inferred by curator; gene expression analysis). PMID 22295907
    activator, site gattttttttGATATTGATTTGGTGAATATTattgatcaat at -280.0 from the transcription start; confirmed evidence (high-throughput genomic selex-chip evidence; binding of purified proteins; automated inference based on similarity to consensus sequences; inferred by curator; gene expression analysis). PMID 22295907, 21883529, 31184713
    repressor, site gattttttttGATATTGATTTGGTGAATATTattgatcaat at -280.0 from the transcription start; confirmed evidence (high-throughput genomic selex-chip evidence; binding of purified proteins; automated inference based on similarity to consensus sequences; inferred by curator; gene expression analysis). PMID 22295907, 21883529, 31184713
- bglG (promoter bglGp1): bglG, transcriptional antiterminator BglG
    activator, site atagcgacaaATAATTCACCAGACAAATCCCaataacttaa at -149.0 from the transcription start; strong evidence (binding of purified proteins; inferred by curator; gene expression analysis; high-throughput genomic selex-chip evidence). PMID 16207917, 20952573, 36420159, 9422614, 21883529
    activator, site aataacttaaTTATTGGGATTTGTTATATATaactttataa at -118.0 from the transcription start; strong evidence (binding of purified proteins; inferred by curator; gene expression analysis; high-throughput genomic selex-chip evidence). PMID 16207917, 20952573, 36420159, 9422614, 21883529
- yghSR: yghS, putative ATP-binding protein YghS; yghR, putative ATP-binding protein YghR
    repressor, site ttaaatatccATTAAAAATATTTATTTGGTTAATATGTTTTTAtgaaagcgta at -131.0 from the first gene; strong evidence (high-throughput genomic selex-chip evidence; automated inference based on similarity to consensus sequences; high-throughput expression microarray evidence). PMID 21883529, 22295907, 31184713
- gltF: gltF, periplasmic protein GltF
    repressor, site aaattgtctcGATATTAATATACAAAATATGAATATAAAAAACcaatatatta at -275.0 from the first gene; strong evidence (high-throughput genomic selex-chip evidence; automated inference based on similarity to consensus sequences; high-throughput expression microarray evidence). PMID 21883529, 22295907, 31184713
- ybeQ: ybeQ, Sel1 repeat-containing protein YbeQ
    repressor, site atataatttaTCCTTAAATATTCATTAAATGAATATTAGCCGCattgcgaggc at -139.0 from the first gene; strong evidence (high-throughput genomic selex-chip evidence; automated inference based on similarity to consensus sequences; high-throughput expression microarray evidence). PMID 21883529, 22295907, 31184713
- leuL (promoter leuLp1, sigma70): leuL, leu operon leader peptide
    activator when bound to (2S)-2-isopropylmalate; weak evidence (electrophoretic mobility shift assay with purified protein evidence; gene expression analysis). PMID 11121424, 40670652
- leuO (promoter leuOp, sigma70): leuO, DNA-binding transcriptional dual regulator LeuO
    activator, site tagatgattgAGTATTCGCGGTAGTTATGATtagattgttt at -56.0 from the transcription start; strong evidence (binding of purified proteins; gene expression analysis; inferred by curator). PMID 15582999, 22295907
- cadC (promoter cadCp, sigma70): cadC, DNA-binding transcriptional activator CadC
    repressor; weak evidence (gene expression analysis). PMID 7836317
- yjjQ-bglJ (promoter yjjQp, sigma70): yjjQ, DNA-binding transcriptional repressor YjjQ; bglJ, DNA-binding transcriptional regulator BglJ
    activator; strong evidence (binding of purified proteins). PMID 18055596
